Organism: Rattus norvegicus
Source: Phospho.ELM

Substrates and sites (1):
- Stx1a (syntaxin 1A): S188 ASGIIMDSSISKQALSEIETR; PMID 12730201

Kinase or kinase group: DAPK1 (death associated protein kinase 1)
